Organism: Rattus norvegicus (Rat)

Member: Gephyrin, gene Gphn, UniProt Q03555, EC 2.7.7.75, 2.10.1.1
  molybdopterin + ATP + H(+) => adenylyl-molybdopterin + diphosphate [RHEA:31331] PMID:23163752, PMID:9990024
  adenylyl-molybdopterin + molybdate => Mo-molybdopterin + AMP + H(+) [RHEA:35047] PMID:23163752, PMID:9990024
  Cofactors: Mg(2+)
  Regulation: Inhibited by copper and tungsten.
  Location: Postsynaptic cell membrane; Lipid-anchor; Cytoplasmic side. Cell membrane; Lipid-anchor; Cytoplasmic side. Cytoplasm, cytosol. Cytoplasm, cytoskeleton. Cell projection, dendrite. Postsynaptic density
  Evidence for the pathway: curator inference (PMID:9990024)
Member: Molybdopterin synthase catalytic subunit, gene Mocs2, UniProt Q6AY59, EC 2.8.1.12
  2 [molybdopterin-synthase sulfur-carrier protein]-C-terminal-Gly-aminoethanethioate + cyclic pyranopterin phosphate + H2O => molybdopterin + 2 [molybdopterin-synthase sulfur-carrier protein]-C-terminal Gly-Gly + 2 H(+) [RHEA:26333]
  Location: Cytoplasm, cytosol. Nucleus
  Evidence for the pathway: by sequence model

Pathway: molybdopterin biosynthesis (cofactor biosynthesis) in Rattus norvegicus (Rat).
